Pathway figure: Normal function and dysregulation of the cAMP–PKA signaling pathway
Paper: cAMP/PKA signaling in endocrine hypertension: genetic mechanisms and pathophysiological insights. Jose Antonio B. Lima Sobrinho, et al. Front Endocrinol (Lausanne). 2026 Feb 24;17(NA). PMC12971441, F1

Caption: Normal function and dysregulation of the cAMP–PKA signaling pathway. (A) Schematic representation of the physiological activation of the cAMP–PKA pathway. Ligand binding to the stimulatory G protein–coupled receptor (GPCR) activates the Gα𝑠 subunit, promoting GDP–GTP exchange and stimulating adenylate cyclase (AC), which increases intracellular cAMP levels. cAMP triggers the dissociation of protein kinase A (PKA), releasing its catalytic subunits that phosphorylate nuclear targets such as CREB, thereby regulating gene transcription. Phosphodiesterases (PDEs) hydrolyze cAMP and maintain signaling homeostasis. (B) Dysregulation of the pathway caused by genetic alterations in key regulatory components. Constitutive activation of Gα𝑠 (GNAS) enhances cAMP production independently of receptor stimulation. Impaired function of the PKA regulatory subunit (PRKAR1A) decreases inhibition of catalytic activity, whereas activating changes in the catalytic subunit (PRKACA) increase basal kinase activity. Dysfunction of PDEs reduces cAMP degradation. These abnormalities converge to hyperactivate PKA, augment CREB phosphorylation, and amplify transcription of downstream target genes, contributing to autonomous steroidogenesis and adrenocortical hyperplasia. (C) Pathway hypoactivation associated with enhanced cAMP degradation. Gain-of-function variants in PDE3A increase cAMP hydrolysis, reducing intracellular cAMP availability and downstream PKA activity. In vascular smooth muscle cells, reduced cAMP–PKA signaling contributes to increased peripheral vascular tone and salt-independent hypertension, as observed in hypertension with brachydactyly
